EC 5.1.3.3: aldose 1-epimerase

Other names: aldose mutarotase; mutarotase
Class: Isomerases (EC 5.-.-.-) > Racemases and epimerases (EC 5.1.-.-) > Acting on carbohydrates and derivatives (EC 5.1.3.-)
Reaction catalysed:
- alpha-D-glucose = beta-D-glucose
Rhea reactions: alpha-D-glucose = beta-D-glucose (RHEA:10264); alpha-maltose = beta-maltose (RHEA:21228); alpha-D-galactose = beta-D-galactose (RHEA:28675); alpha-L-arabinopyanose = beta-L-arabinopyranose (RHEA:63332); alpha-D-xylose = beta-D-xylose (RHEA:63336)
Comments:
- Also acts on L-arabinose, D-xylose, D-galactose, maltose and lactose.
- This enzyme catalyzes the first step in galactose metabolism by converting beta-D-galactose into alpha-D-galactose, which is the substrate for EC 2.7.1.6.
Cofactors recorded on its proteins: NAD(+) (5)
Pathways recorded on its proteins:
- Carbohydrate metabolism; hexose metabolism (19)
- Carbohydrate metabolism; galactose metabolism (11)

Swiss-Prot proteins (19 in 19 organisms):
- Acinetobacter calcoaceticus: mro (P05149)
- Bacillus subtilis (strain 168): galM (P39840)
- Bos taurus (Bovine): GALM (Q5EA79)
- Candida maltosa (Yeast): GAL10 (P56600)
- Escherichia coli (strain K12): galM (P0A9C3)
- Haemophilus influenzae (strain ATCC 51907 / DSM 11121 / KW20 / Rd): galM (P31765)
- Homo sapiens (Human): GALM (Q96C23)
- Kluyveromyces lactis (strain ATCC 8585 / CBS 2359 / DSM 70799 / NBRC 1267 / NRRL Y-1140 / WM37) (Yeast) (Candida sphaerica): GAL10 (P09609)
- Lactobacillus helveticus (Lactobacillus suntoryeus): galM (Q00053)
- Mus musculus (Mouse): Galm (Q8K157)
- Pachysolen tannophilus (Yeast): GAL10 (P40801)
- Pongo abelii (Sumatran orangutan) (Pongo pygmaeus abelii): GALM (Q5R8U1)
- Rattus norvegicus (Rat): Galm (Q66HG4)
- Saccharomyces cerevisiae (strain ATCC 204508 / S288c) (Baker's yeast): GAL10 (P04397)
- Schizosaccharomyces pombe (strain 972 / ATCC 24843) (Fission yeast): gal10 (Q9HDU3)
- Shigella flexneri: galM (P0A9C4)
- Streptococcus thermophilus: galM (P21955)
- Sus scrofa (Pig): GALM (Q9GKX6)
- Trichophyton mentagrophytes (strain ATCC MYA-4681 / CBS 112371) (Arthroderma benhamiae): ARB_05372 (D4AMB9)
